Ortholog: cytidine deaminase
KEGG ortholog K01489
Symbol: cdd, CDA
EC: 3.5.4.5

Reactions catalysed:
* Cytidine + H2O <=> Uridine + Ammonia (R01878)
* Deoxycytidine + H2O <=> Deoxyuridine + Ammonia (R02485)
* 5'-Deoxy-5-fluorocytidine + H2O <=> 5'-Deoxy-5-fluorouridine + Ammonia (R08221)

Pathways:
* Pyrimidine metabolism (map00240)
* Drug metabolism - other enzymes (map00983)
* Metabolic pathways (map01100)
* Nucleotide metabolism (map01232)

Functional classification:
* Enzymes > 3. Hydrolases > 3.5  Acting on carbon-nitrogen bonds, other than peptide bonds > 3.5.4  In cyclic amidines > 3.5.4.5  cytidine deaminase

Genes in model organisms:
* Homo sapiens (human): CDA
* Mus musculus (house mouse): Cda
* Drosophila melanogaster (fruit fly): CG8349, CG8353, CG8360
* Caenorhabditis elegans (nematode): cdd-1, cdd-2
* Saccharomyces cerevisiae (budding yeast): CDD1
* Arabidopsis thaliana (thale cress): CDA1, AT4G29570, AT4G29600, AT4G29610, AT4G29620, AT4G29630, AT4G29640
* Escherichia coli K-12 MG1655: cdd
* Bacillus subtilis subsp. subtilis 168: cdd
* Rattus norvegicus (rat): Cda
* Danio rerio (zebrafish): cdab, zgc:103586, cdaa
* Schizosaccharomyces pombe (fission yeast): cdd1
* Oryza sativa japonica (Japanese rice): 4325937
* Mycobacterium tuberculosis H37Rv: cdd
* Synechocystis sp. PCC 6803: sll5107, slr6034

Cross-references:
* COG: COG0295
* GO: 0004126

References:
* Vincenzetti S et al. Cloning, expression, and purification of cytidine deaminase from Arabidopsis thaliana. Protein Expr Purif 15:8-15 (1999) doi:10.1006/prep.1998.0959
